iAF1260: tRNA charging
Organism: Escherichia coli str. K-12 substr. MG1655
2 reactions and 2 genes.

1. Tyrosyl-tRNA synthetase, EC 6.1.1.1
   ATP + TRNA(Tyr) + L-Tyrosine => AMP + Diphosphate + L-Tyrosyl-tRNA(Tyr)  (cytosol)
   Genes: tyrS [b1637]

2. Valyl-tRNA synthetase, EC 6.1.1.9
   ATP + TRNA(Val) + L-Valine => AMP + Diphosphate + L-Valyl-tRNA(Val)  (cytosol)
   Genes: valS [b4258]

Genes: tyrS, valS